Ortholog: SAM and SH3 domain-containing protein 1
KEGG ortholog K23705
Symbol: SASH1

## Diseases
- Dyschromatosis universalis hereditaria (H02350)

## Functional classification
- KEGG Orthology (KO) > Brite Hierarchies > Protein families: signaling and cellular processes > Domain-containing proteins not elsewhere classified
- Domain-containing proteins not elsewhere classified > Src homology (SH) domain-containing proteins > Other SH2 and SH3-containing proteins

## Genes in model organisms
- Homo sapiens (human): SASH1
- Mus musculus (house mouse): Sash1
- Drosophila melanogaster (fruit fly): 3R:22133830..>22296126 SKIP
- Rattus norvegicus (rat): Sash1
- Danio rerio (zebrafish): sash1a, sash1b

## Cross-references
- GO: 0031435

## References
- Zeller C et al. SASH1: a candidate tumor suppressor gene on chromosome 6q24.3 is downregulated in breast cancer. Oncogene 22:2972-83 (2003) doi:10.1038/sj.onc.1206474
